Pathway figure: APN and EGFR synergistically promote TGEV invasion
Paper: Epidermal growth factor receptor is a co-factor for transmissible gastroenteritis virus entry. Weiwei Hu, et al. Virology. 2018 Aug;521:33-43. PMC7112045, F8

Caption: APN and EGFR synergistically promote TGEV invasion. EGFR is a co-factor for TGEV invasion. TGEV S1 protein interacts with EGFR extracellular receptor binding domain 1. TGEV infection induces EGFR internalization and causes APN and EGFR clustering. APN and EGFR synergistically promote TGEV invasion. APN and EGFR synergistically activate PI3K/AKT and MEK/ERK1/2 signaling pathways. Clathrin and caveolin mediate the endocytosis of TGEV and EGFR internalization through clathrin endocytosis pathway.
